MNXR135785: enoyl-[acyl-carrier-protein] reductase (NADH) (n-C18:0)

Reaction: NADH (MNXM10) + trans-octadec-2-enoyl-[acyl-carrier protein] (MNXM728720) = Octadecanoyl-ACP (MNXM162484) + NAD(+) (MNXM8)
Not balanced or not checked.
Compounds:
- NADH (MNXM10; chebi:57945), C21H27N7O14P2, charge -2, SMILES NC(=O)C1=CN([C@@H]2O[C@H](COP(=O)([O-])OP(=O)([O-])OC[C@H]3O[C@@H](N4C=NC5=C4N=CN=C5N)[C@H](O)[C@@H]3O)[C@@H](O)[C@H]2O)C=CC1
- trans-octadec-2-enoyl-[acyl-carrier protein] (MNXM728720; seedM:cpd15572)
- Octadecanoyl-ACP (MNXM162484; seedM:cpd15268)
- NAD(+) (MNXM8; chebi:57540), C21H26N7O14P2, charge -1, SMILES NC(=O)C1=CC=C[N+]([C@@H]2O[C@H](COP(=O)([O-])OP(=O)([O-])OC[C@H]3O[C@@H](N4C=NC5=C4N=CN=C5N)[C@H](O)[C@@H]3O)[C@@H](O)[C@H]2O)=C1
EC numbers: 1.3.1.9 (enoyl-[acyl-carrier-protein] reductase (NADH))

The same reaction in each source database:
- ModelSEED rxn08396 (enoyl-[acyl-carrier-protein] reductase (NADH) (n-C18:0); EAR180x): NADH + H+ + trans-octadec-2-enoyl-[acyl-carrier protein] = NAD + Octadecanoyl-ACP
